Bolton Hunter-cholecystokinin nonapeptide
Homo sapiens, Comparative Toxicogenomics Database, MeSH C055121

Bolton Hunter-cholecystokinin nonapeptide binds to protein:
- CCKAR (PMID 21728335)

Interactions in context:
- 2-(2-((1H-indole-2-carbonyl)amino)benzoylamino)-4-phenylbutyric acid inhibits the reaction [Bolton Hunter-cholecystokinin nonapeptide binds to CCKAR protein] (PMID 21728335)
- VL-0395 inhibits the reaction [Bolton Hunter-cholecystokinin nonapeptide binds to CCKAR protein] (PMID 21728335)
